CDS2, cytidinediphosphate diacylglycerol synthase 2 (Arabidopsis thaliana)

Lipid-related gene in the LIPID MAPS Proteome Database (LMP010776). Gene ID 828329. UniProt F4JL62, F4JL60, O49639.

Synonyms: cytidinediphosphate diacylglycerol synthase 2; T10I14.170; T10I14_170
Catalytic Activity: CTP + phosphatidate = diphosphate + CDP- diacylglycerol.
Pathway: Phospholipid metabolism; CDP-diacylglycerol biosynthesis; CDP-diacylglycerol from sn-glycerol 3-phosphate: step 3/3.
Similarity: Belongs to the CDS family.
GO function: phosphatidate cytidylyltransferase activity (IDA)
GO process: CDP-diacylglycerol biosynthetic process (IEA); developmental vegetative growth (IGI)
GO component: endoplasmic reticulum (IDA); integral component of membrane (IEA)
Domains: Phosphatidate cytidylyltransferase; Phosphatidate cytidylyltransferase, eukaryota